Network: MDM2-p21-Cell cycle G1/S
KEGG network element N00066, Homo sapiens
Type: Reference

## Definition
CDKN2A -| MDM2 -| TP53 => CDKN1A -| (CCND+CDK4/6) -> RB1 // E2F

## Steps
Step 1: CDKN2A inhibits MDM2.
Step 2: MDM2 inhibits TP53.
Step 3: TP53 induces expression of CDKN1A.
Step 4: CDKN1A inhibits (CCND+CDK4/6) ((CCND1, CCND2, CCND3)+(CDK4, CDK6)).
Step 5: (CCND+CDK4/6) acts upstream of RB1.
Step 6: RB1 has lost its interaction with E2F (E2F1, E2F2, E2F3).

## Genes
- CDKN2A; cyclin dependent kinase inhibitor 2A (GeneID 1029)
- MDM2; MDM2 proto-oncogene (GeneID 4193)
- TP53; tumor protein p53 (GeneID 7157)
- CDKN1A; cyclin dependent kinase inhibitor 1A (GeneID 1026)
- CCND1; cyclin D1 (GeneID 595)
- CCND2; cyclin D2 (GeneID 894)
- CCND3; cyclin D3 (GeneID 896)
- CDK4; cyclin dependent kinase 4 (GeneID 1019)
- CDK6; cyclin dependent kinase 6 (GeneID 1021)
- RB1; RB transcriptional corepressor 1 (GeneID 5925)
- E2F1; E2F transcription factor 1 (GeneID 1869)
- E2F2; E2F transcription factor 2 (GeneID 1870)
- E2F3; E2F transcription factor 3 (GeneID 1871)

## Network maps
- Hepatocellular carcinoma (nt06263)
- Bladder cancer (nt06265)
- Non-small cell lung cancer (nt06266)
- Melanoma (nt06268)
- Breast cancer (nt06270)
- Glioma (nt06273)
- Chronic myeloid leukemia (nt06276)
- Cell cycle (cancer) (nt06230)
- Hepatitis C virus (HCV) (nt06163)
- Influenza A virus (IAV) (nt06170)
- Human cytomegalovirus (HCMV) (nt06167)
- Kaposi sarcoma-associated herpesvirus (KSHV) (nt06164)
- Epstein-Barr virus (EBV) (nt06165)

## Pathways
- Cell cycle (hsa04110)

## References
- Pietenpol JA and Stewart ZA. Cell cycle checkpoint signaling: cell cycle arrest versus apoptosis. Toxicology 181-182:475-81 (2002) doi:10.1016/S0300-483X(02)00460-2
- Shaltiel IA et al. The same, only different - DNA damage checkpoints and their reversal throughout the cell cycle. J Cell Sci 128:607-20 (2015) doi:10.1242/jcs.163766
- Agarwal ML et al. The p53 network. J Biol Chem 273:1-4 (1998) PMID:9417035
- Chen L and Tweddle DA. p53, SKP2, and DKK3 as MYCN Target Genes and Their Potential Therapeutic Significance. Front Oncol 2:173 (2012) doi:10.3389/fonc.2012.00173
